Polypeptide chain elongation in Mycobacteroides abscessus (strain ATCC 19977 / DSM 44196 / CCUG 20993 / CIP 104536 / JCM 13569 / NCTC 13031 / TMC 1543 / L948) (Mycobacterium abscessus)

Class: Protein biosynthesis

Member: Elongation factor P, gene efp (MAB_2837c), UniProt B1MCE5
  Location: Cytoplasm
  Function: Involved in peptide bond synthesis. Stimulates efficient translation and peptide-bond synthesis on native or reconstituted 70S ribosomes in vitro. Probably functions indirectly by altering the affinity of the ribosome for aminoacyl-tRNA, thus increasing their reactivity as acceptors for peptidyl transferase.
  Evidence for the pathway: by sequence model
